FAM168A (Homo sapiens): relations recorded in Comparative Toxicogenomics Database
This database curates links between chemicals and genes. Its gene-to-gene pairs are inferred by rule, often only because both genes are linked to the same chemical, so the cited papers may not show a direct effect.

FAM168A changes the state of CASP3 [PMID 21334329].
FAM168A has its expression controlled by NOG [PMID 27188386].
FAM168A has its state changed by AQP7 [PMID 11972053, 32406909]; AQP9 [PMID 11972053, 19341753, 32406909]; AS3MT [PMID 28537708, 32406909]; CTSL [PMID 23968587, 32406909]; GSTO1 [PMID 16930657, 32406909]; PNP [PMID 12928150, 19248796, 32406909]; SLCO1B1 [PMID 16479312, 32406909].
FAM168A is affected by 17beta-estradiol [PMID 16705744, 32145629]; LY294002 [PMID 23251525]; N(alpha)-methyl-L-tryptophan [PMID 31054353]; Resveratrol [PMID 23557933]; aristolochic acid A [PMID 33212167]; arsenite(3-) [PMID 32406909]; benzo[a]pyrene [PMID 19770486, 20064835, 26001963, 27901495, 30157460]; bisphenol A [PMID 28505145, 31601247]; bortezomib [PMID 20977926]; caffeine [PMID 35688186]; cisplatin [PMID 27392435]; dicrotophos [PMID 28302478]; dorsomorphin [PMID 27188386]; ethyl methanesulfonate [PMID 23649840]; genistein [PMID 16705744]; lead(0) [PMID 28903495]; methyl methanesulfonate [PMID 23649840]; panobinostat [PMID 26272509, 27188386]; perfluorohexanesulfonic acid [PMID 25812627]; perfluorononanoic acid [PMID 25812627]; perfluorooctane-1-sulfonic acid [PMID 25812627]; perfluorooctanoic acid [PMID 25812627]; phenylmercury acetate [PMID 26272509, 27188386]; sunitinib [PMID 31533062]; trichostatin A [PMID 15901671, 24935251, 26272509, 27188386].
FAM168A is affected by valproic acid [PMID 15901671, 23179753, 26272509, 27188386, 28001369].
FAM168A is in a complex with G3BP1.